A drug

## Properties
Formula: C32H44O7
Exact mass: 540.3087
Mol weight: 540.69

## Efficacy
Antiasthmatic, Anti-inflammatory, Glucocorticoid receptor agonist

## Diseases
Allergic rhinitis
Asthma

## Targets
NR3C1 (GR)

## Pathways of the targets
Neuroactive ligand-receptor interaction (hsa04080)

## Metabolism
Enzyme: CYP3A4

## Class
Anti-inflammatory
DG01955  Corticosteroid
DG02068  Glucocorticoid
Metabolizing enzyme substrate
DG01633  CYP3A/CYP3A4 substrate
DG02913  CYP3A4 substrate

This drug is Ciclesonide (JAN/USAN/INN).
KEGG drug D01703
Also called: Alvesco (TN); Omnaris (TN); Zetonna (TN)

## Classification
Anatomical Therapeutic Chemical (ATC) classification > R RESPIRATORY SYSTEM > R01 NASAL PREPARATIONS > R01A DECONGESTANTS AND OTHER NASAL PREPARATIONS FOR TOPICAL USE > R01AD Corticosteroids > R01AD13 Ciclesonide
Anatomical Therapeutic Chemical (ATC) classification > R RESPIRATORY SYSTEM > R03 DRUGS FOR OBSTRUCTIVE AIRWAY DISEASES > R03B OTHER DRUGS FOR OBSTRUCTIVE AIRWAY DISEASES, INHALANTS > R03BA Glucocorticoids > R03BA08 Ciclesonide
USP drug classification > Respiratory Tract/Pulmonary Agents > Anti-inflammatories, Inhaled Corticosteroids > Ciclesonide
Therapeutic category of drugs in Japan > 2  Agents affecting individual organs > 22  Respiratory organ agents > 229  Miscellaneous > 2290  Miscellaneous
Drug groups > Anti-inflammatory > DG01955  Corticosteroid > DG02068  Glucocorticoid
Drug groups > Metabolizing enzyme substrate > DG01633  CYP3A/CYP3A4 substrate > DG02913  CYP3A4 substrate
Drug classes > Anti-inflammatory > DG01955  Corticosteroid
Target-based classification of drugs > Nuclear receptors > Estrogen like receptors > 3-Ketosteroid receptor > NR3C1 (GR)
New drug approvals in the USA [br08319.html] > New molecular entities and new therapeutic biological products
New drug approvals in Japan [br08318.html] > Drugs with new active ingredients
New drug approvals in the USA, Europe and Japan [br08328.html] > Approval dates by FDA, EMA and PMDA
Drug metabolizing enzymes and transporters [br08309.html] > Drug metabolizing enzymes

## Comment
Glucocorticoid, acetal derivative
Treatment of asthma as prophylactic therapy in adults and adolescents
Therapeutic category: 2290
ATC code: R01AD13 R03BA08
Product: D01703<JP/US>

## Cross-references
CAS: 126544-47-6
PubChem: 7848766
ChEBI: 31397
LigandBox: D01703
J-GLOBAL: J561.842H
